MNXR172760: prostaglandin-I synthase

Reaction: PGIS + clotrimazole = Enzyme-ligand complex
Not balanced or not checked.
Compounds:
- PGIS (MNXM1100146; sabiorkM:30974)
- clotrimazole (MNXM47327; chebi:3764), C22H17ClN2, charge 0, SMILES ClC1=C(C(C2=CC=CC=C2)(C2=CC=CC=C2)N2C=CN=C2)C=CC=C1
- Enzyme-ligand complex (MNXM162296; sabiorkM:29030)
EC numbers: 5.3.99.4 (prostaglandin-I synthase)

The same reaction in each source database:
- SABIO-RK 14958: Clotrimazole + PGIS = Enzyme-ligand complex
